A KEGG ortholog group

[Reactions catalysed]
- Acyl-[acyl-carrier protein] + NAD+ <=> trans-2,3-Dehydroacyl-[acyl-carrier protein] + NADH + H+ (R01403)
- Acyl-[acyl-carrier protein] + NADP+ <=> trans-2,3-Dehydroacyl-[acyl-carrier protein] + NADPH + H+ (R01404)
- Butyryl-[acp] + NAD+ <=> But-2-enoyl-[acyl-carrier protein] + NADH + H+ (R04429)
- Butyryl-[acp] + NADP+ <=> But-2-enoyl-[acyl-carrier protein] + NADPH + H+ (R04430)
- Dodecanoyl-[acyl-carrier protein] + NAD+ <=> trans-Dodec-2-enoyl-[acp] + NADH + H+ (R04724)
- Dodecanoyl-[acyl-carrier protein] + NADP+ <=> trans-Dodec-2-enoyl-[acp] + NADPH + H+ (R04725)
- Hexanoyl-[acp] + NAD+ <=> trans-Hex-2-enoyl-[acp] + NADH + H+ (R04955)
- Hexanoyl-[acp] + NADP+ <=> trans-Hex-2-enoyl-[acp] + NADPH + H+ (R04956)
- Octanoyl-[acp] + NAD+ <=> trans-Oct-2-enoyl-[acp] + NADH + H+ (R04958)
- Octanoyl-[acp] + NADP+ <=> trans-Oct-2-enoyl-[acp] + NADPH + H+ (R04959)
- Decanoyl-[acp] + NAD+ <=> trans-Dec-2-enoyl-[acp] + NADH + H+ (R04961)
- Decanoyl-[acp] + NADP+ <=> trans-Dec-2-enoyl-[acp] + NADPH + H+ (R04962)
- Tetradecanoyl-[acp] + NAD+ <=> trans-Tetradec-2-enoyl-[acp] + NADH + H+ (R04966)
- Tetradecanoyl-[acp] + NADP+ <=> trans-Tetradec-2-enoyl-[acp] + NADPH + H+ (R04967)
- Hexadecanoyl-[acp] + NAD+ <=> trans-Hexadec-2-enoyl-[acp] + NADH + H+ (R04969)
- Hexadecanoyl-[acp] + NADP+ <=> trans-Hexadec-2-enoyl-[acp] + NADPH + H+ (R04970)
- (2E)-Octadecenoyl-[acp] + NADH + H+ <=> Octadecanoyl-[acyl-carrier protein] + NAD+ (R07765)
- Enoylglutaryl-[acp] methyl ester + NADPH + H+ <=> Glutaryl-[acp] methyl ester + NADP+ (R10118)
- Enoylpimeloyl-[acp] methyl ester + NADPH + H+ <=> Pimeloyl-[acyl-carrier protein] methyl ester + NADP+ (R10122)
- Malonyl-CoA + Acetyl-CoA <=> Dodecanoyl-[acyl-carrier protein] (R11671)

[Pathways]
- Fatty acid biosynthesis (map00061)
- Prodigiosin biosynthesis (map00333)
- Biotin metabolism (map00780)
- Metabolic pathways (map01100)
- Biosynthesis of secondary metabolites (map01110)
- Fatty acid metabolism (map01212)
- Biosynthesis of cofactors (map01240)

[Modules]
- Fatty acid biosynthesis, elongation (M00083)
- Pimeloyl-ACP biosynthesis, BioC-BioH pathway, malonyl-ACP => pimeloyl-ACP (M00572)

[Functional classification]
- KEGG Orthology (KO) > Brite Hierarchies > Protein families: metabolism > Lipid biosynthesis proteins
- Enzymes > 1. Oxidoreductases > 1.3  Acting on the CH-CH group of donors > 1.3.1  With NAD+ or NADP+ as acceptor > 1.3.1.9  enoyl-[acyl-carrier-protein] reductase (NADH)
- Enzymes > 1. Oxidoreductases > 1.3  Acting on the CH-CH group of donors > 1.3.1  With NAD+ or NADP+ as acceptor > 1.3.1.10  enoyl-[acyl-carrier-protein] reductase (NADPH, Si-specific)
- Lipid biosynthesis proteins > Fatty acid synthase > Component type

Name of this ortholog: enoyl-[acyl-carrier protein] reductase I
KEGG ortholog K00208
Symbol: fabI
EC: 1.3.1.9, 1.3.1.10

[Genes in model organisms]
- Arabidopsis thaliana (thale cress): MOD1
- Escherichia coli K-12 MG1655: fabI
- Bacillus subtilis subsp. subtilis 168: fabI
- Oryza sativa japonica (Japanese rice): ENR
- Pseudomonas aeruginosa PAO1: fabI
- Synechocystis sp. PCC 6803: envM

[Cross-references]
- COG: COG0623
- GO: 0004318 0004319

[References]
- Bergler H et al. The enoyl-[acyl-carrier-protein] reductase (FabI) of Escherichia coli, which catalyzes a key regulatory step in fatty acid biosynthesis, accepts NADH and NADPH as cofactors and is inhibited by palmitoyl-CoA. Eur J Biochem 242:689-94 (1996) PMID:9022698
- Bergler H et al. Protein EnvM is the NADH-dependent enoyl-ACP reductase (FabI) of Escherichia coli. J Biol Chem 269:5493-6 (1994) PMID:8119879
